Curated chemical-gene interactions, Comparative Toxicogenomics Database
Organism: organism not stated

Interactions in context:
- the compound binds to and results in decreased activity of HRH2 protein (PMID 12353402)

Compound: ranitidine bismuth citrate (MeSH C073340)
